Target: FNDC3A
Organism: Homo sapiens
Identifier: Q9Y2H6
Protein name: Fibronectin type-III domain-containing protein 3A

Regulation collected from pathway and interaction resources:
AR (Androgen receptor) regulates transcription of FNDC3A [HTRIdb; PMID 20610535]
FOXP3 (Forkhead box protein P3) regulates transcription of FNDC3A [HTRIdb; PMID 20554955]

Intercellular roles and location: intracellular, transmembrane, transmembrane predicted